Reaction: 2 NAD+ + H2O + UDPgalactose <-> 2 NADH + 2 H+ + UDP-D-galacturonate (SABIO-RK)